Reaction: Cellulose (n=4 repeating units) [side 1] + H(+) [side 1] + ADP [side 1] + phosphate [side 1] = Cellulose (n=4 repeating units) [side 2] + ATP [side 1] + H2O [side 1]
Mass and charge balanced. Transport between compartments.
Compounds:
- Cellulose (n=4 repeating units) (MNXM147063; biggM:cell4)
- H(+) (MNXM1; mnx:PROTON), H, charge 1, SMILES [H+]
- ADP (MNXM40333; chebi:456216), C10H12N5O10P2, charge -3, SMILES NC1=NC=NC2=C1N=CN2[C@@H]1O[C@H](COP(=O)([O-])OP(=O)([O-])[O-])[C@@H](O)[C@H]1O
- phosphate (MNXM9; chebi:43474), HO4P, charge -2, SMILES [H]OP(=O)([O-])[O-]
- ATP (MNXM3; chebi:30616), C10H12N5O13P3, charge -4, SMILES NC1=NC=NC2=C1N=CN2[C@@H]1O[C@H](COP(=O)([O-])OP(=O)([O-])OP(=O)([O-])[O-])[C@@H](O)[C@H]1O
- H2O (WATER; mnx:WATER), H2O, charge 0, SMILES [H]O[H]

The same reaction in each source database:
- BiGG: ADP C10H12N5O10P2 [cytosol] + H+ [cytosol] + Phosphate [cytosol] + Cellulose (n=4 repeating units) [cytosol] = ATP C10H12N5O13P3 [cytosol] + H2O H2O [cytosol] + Cellulose (n=4 repeating units) [extracellular]

Names: Oligo-cellulose transport via ABC system

Source identifiers: BiGG CELabc
MetaNetX MNXR96590
